tumor necrosis factor (ligand) superfamily, member 15 (TNFSF15 / VEGI)
Organism: Homo sapiens

Receptors in cell-cell communication lists:
- TNFRSF 21/25 / CCR9: listed by Kirouac 2010